Functional roles, each with the reactions it catalyses.

GTP cyclohydrolase I (EC 3.5.4.16) type 1
  rxn00299: H2O + GTP => Formate + H+ + 7,8-Dihydroneopterin 3'-triphosphate
  rxn00302: H2O + GTP <=> Formamidopyrimidine nucleoside triphosphate
  rxn03174: 2,5-Diamino-6-(5'-triphosphoryl-3',4'-trihydroxy-2'-oxopentyl)- amino-4-oxopyrimidine => H2O + 7,8-Dihydroneopterin 3'-triphosphate
  rxn03419: H2O + Formamidopyrimidine nucleoside triphosphate <=> Formate + H+ + 2,5-Diaminopyrimidine nucleoside triphosphate
  rxn03421: 2,5-Diaminopyrimidine nucleoside triphosphate <=> 2,5-Diamino-6-(5'-triphosphoryl-3',4'-trihydroxy-2'-oxopentyl)- amino-4-oxopyrimidine
GTP cyclohydrolase I (EC 3.5.4.16) type 2
  rxn00299: H2O + GTP => Formate + H+ + 7,8-Dihydroneopterin 3'-triphosphate
  rxn00302: H2O + GTP <=> Formamidopyrimidine nucleoside triphosphate
  rxn03174: 2,5-Diamino-6-(5'-triphosphoryl-3',4'-trihydroxy-2'-oxopentyl)- amino-4-oxopyrimidine => H2O + 7,8-Dihydroneopterin 3'-triphosphate
  rxn03419: H2O + Formamidopyrimidine nucleoside triphosphate <=> Formate + H+ + 2,5-Diaminopyrimidine nucleoside triphosphate
  rxn03421: 2,5-Diaminopyrimidine nucleoside triphosphate <=> 2,5-Diamino-6-(5'-triphosphoryl-3',4'-trihydroxy-2'-oxopentyl)- amino-4-oxopyrimidine

The SEED subsystem above is Q-derivative.
Class: Experimental Subsystems